Glycerol degradation via glycerol kinase pathway in Burkholderia ambifaria (strain ATCC BAA-244 / DSM 16087 / CCUG 44356 / LMG 19182 / AMMD) (Burkholderia cepacia (strain AMMD))

Class: Polyol metabolism

Sub-pathway: sn-glycerol 3-phosphate from glycerol
Step 1 of 1: Glycerol kinase, gene glpK (Bamb_2731), UniProt Q0BC36, EC 2.7.1.30
  glycerol + ATP = sn-glycerol 3-phosphate + ADP + H(+) [RHEA:21644]
  Regulation: Inhibited by fructose 1,6-bisphosphate (FBP).
  Evidence for the pathway: by sequence model
